Reaction: NADH + 2 H(+) + N-(2-carboxyethyl)putrescine = N-(4-aminobutyl)-3-aminopropanal + NAD(+) + H2O
Mass and charge balanced.

The same reaction in each source database:
- BiGG: 2 H+ + Nicotinamide adenine dinucleotide - reduced + Putreanine = H2O H2O + Nicotinamide adenine dinucleotide + Spermidine monoaldehyde 1
- Rhea: N-(4-aminobutyl)-3-aminopropanal + NAD(+) + H2O = N-(2-carboxyethyl)putrescine + NADH + 2 H(+)
- VMH: Water + Nicotinamide adenine dinucleotide + spermidine monoaldehyde 1 => 2 h + Nicotinamide adenine dinucleotide - reduced + putreanine

Names: RE2333

Source identifiers: BiGG RE2333C, Rhea 69164, VMH RE2333C
MetaNetX MNXR103653
